8-Methoxykynurenate (cpd03461) in ModelSEED biochemistry

formula C11H8NO4, charge -1, mass 218.0; SMILES COc1cccc2c(=O)cc(C(=O)[O-])[nH]c12; InChIKey BXZSKDOPGDPDEG-UHFFFAOYSA-M

Synonyms: Xanthurenic acid 8-methyl ether

KEGG C05830

Formed in:
- S-Adenosyl-L-methionine + Xanthurenate <=> S-Adenosyl-homocysteine + H+ + 8-Methoxykynurenate (rxn39437)
Consumed in:
- 8-Methoxykynurenate => Xanthurenate (rxn02781, EC 2.1.1.-)